27-Hydroxylase Deficiency (SMP0000720, PW000697)

Organism: Homo sapiens
Category: Metabolite Pathway / Disease

Description
Sterol 27-hydroxylase is a mitochondrial cytochrome P-450 species (CYP27) that catalyzes the first step in the degradation of steroid side chain in cholesterol to produce bile acids in the liver. When there are low concentrations of 27-Hydroxylase, patients will exhibit cerebrotendinous xanthomatosis, an autosomal recessive disorder characterized by the accumulation of cholestanol and cholesterol due to the inability to break down the lipids. The formation of xanthomas (deposits of lipids) in the nervous system and tendons will cause symptoms such as dementia, ataxia, and cataracts. Other symptoms may include damaged liver cells and body tissues.

Proteins
Peroxisomal acyl-coenzyme A oxidase 2 (ACOX2, Q99424); 25-hydroxycholesterol 7-alpha-hydroxylase (CYP7B1, O75881); 3-oxo-5-beta-steroid 4-dehydrogenase (AKR1D1, P51857); Bile acid-CoA:amino acid N-acyltransferase (BAAT, Q14032); Aldo-keto reductase family 1 member C4 (AKR1C4, P17516); Lysosomal acid lipase/cholesteryl ester hydrolase (LIPA, P38571); Cholesterol 7-alpha-monooxygenase (CYP7A1, P22680); Non-specific lipid-transfer protein (SCP2, P22307); Peroxisomal multifunctional enzyme type 2 (HSD17B4, P51659); 3 beta-hydroxysteroid dehydrogenase type 7 (HSD3B7, Q9H2F3); Cholesterol 24-hydroxylase (CYP46A1, Q9Y6A2); Sterol 26-hydroxylase, mitochondrial (CYP27A1, Q02318); Bile acyl-CoA synthetase (SLC27A5, Q9Y2P5); Cholesterol 25-hydroxylase (CH25H, O95992); 24-hydroxycholesterol 7-alpha-hydroxylase (CYP39A1, Q9NYL5); 7-alpha-hydroxycholest-4-en-3-one 12-alpha-hydroxylase (CYP8B1, Q9UNU6); Alpha-methylacyl-CoA racemase (AMACR, Q9UHK6)

Metabolites
(24R)-Cholest-5-ene-3-β,7-α,24-triol; 24-Hydroxycholesterol; 25-Hydroxycholesterol; 27-Deoxy-5b-cyprinol; 27-Hydroxycholesterol; 3 α,7 α,24-Trihydroxy-5β-cholestanoyl-CoA; 3 α,7 α,26-Trihydroxy-5β-cholestane; 3 β-Hydroxy-5-cholestenoate; 3'-AMP; 3a,7a,12a,24-Tetrahydroxy-5b-cholestanoyl-CoA; 3a,7a,12a-Trihydroxy-5b-24-oxocholestanoyl-CoA; 3a,7a,12a-Trihydroxy-5b-cholest-24-enoyl-CoA; 3a,7a,12a-Trihydroxy-5b-cholestan-26-al; 3a,7a-Dihydroxy-5b-cholest-24-enoyl-CoA; 3a,7a-Dihydroxy-5b-cholestan-26-al; 3a,7a-Dihydroxy-5b-cholestane; 3a,7a-Dihydroxy-5b-cholestanoyl-CoA; 3α,7α,12α-Trihydroxy-5β-cholestanoic acid; 3α,7α-Dihydroxycoprostanic acid; 3β,7α-Dihydroxy-5-cholestenoate; 5-b-Cholestane-3a ,7a ,12a-triol; 5b-Cyprinol sulfate; 7 α,26-Dihydroxy-4-cholesten-3-one; 7-a,25-Dihydroxycholesterol; 7-a,27-Dihydroxycholesterol; 7a,12a-Dihydroxy-5b-cholestan-3-one; 7a,12a-Dihydroxy-cholestene-3-one; 7a-Hydroxy-5b-cholestan-3-one; 7a-Hydroxy-cholestene-3-one; 7a-Hydroxycholesterol; 7α-Hydroxy-3-oxo-4-cholestenoate; A; AH2; Acceptor; Adenosine diphosphate; Adenosine triphosphate; CE(22:2(13Z,16Z)); Chenodeoxycholic acid; Chenodeoxycholic acid glycine conjugate; Chenodeoxycholoyl-CoA; Cholesterol; Cholic acid; Choloyl-CoA; Coenzyme A; Deoxycholic acid; Deoxycholic acid glycine conjugate; Glycine; Glycocholic acid; Lithocholic acid; Lithocholic acid glycine conjugate; Lithocholyltaurine; NAD; NADH; NADP; NADPH; Oxygen; Palmitic acid; Propionyl-CoA; Pyrophosphate; Reduced acceptor; Taurine; Taurochenodesoxycholic acid; Taurocholic acid; Taurodeoxycholic acid; Water

Reactions and transport
1. Transport: CE(22:2(13Z,16Z)) [Extracellular Space] => CE(22:2(13Z,16Z))
2. Water + CE(22:2(13Z,16Z)) => Palmitic acid + Cholesterol; catalysed by Lysosomal acid lipase/cholesteryl ester hydrolase (LIPA); EC 3.1.1.13
3. Transport: Cholesterol [Extracellular Space] => Cholesterol
4. Oxygen + Cholesterol + NADPH => Water + NADP + 7a-Hydroxycholesterol; catalysed by Cholesterol 7-alpha-monooxygenase (CYP7A1); EC 1.14.13.17
5. 7a-Hydroxycholesterol + NAD => NADH + 7a-Hydroxy-cholestene-3-one; catalysed by 3 beta-hydroxysteroid dehydrogenase type 7 (HSD3B7)
6. Oxygen + NADPH + 7a-Hydroxy-cholestene-3-one => Water + 7a,12a-Dihydroxy-cholestene-3-one + NADP; catalysed by 7-alpha-hydroxycholest-4-en-3-one 12-alpha-hydroxylase (CYP8B1); EC 1.14.13.95
7. 7a,12a-Dihydroxy-cholestene-3-one + NADPH => NADP + 7a,12a-Dihydroxy-5b-cholestan-3-one; catalysed by 3-oxo-5-beta-steroid 4-dehydrogenase (AKR1D1); EC 1.3.1.3
8. NADP + 7a,12a-Dihydroxy-5b-cholestan-3-one => NADPH + 5-b-Cholestane-3a ,7a ,12a-triol; catalysed by Aldo-keto reductase family 1 member C4 (AKR1C4)
9. 3 Oxygen + 3 NADPH + 5-b-Cholestane-3a ,7a ,12a-triol => 4 Water + 3 NADP + 27-Deoxy-5b-cyprinol; catalysed by Sterol 26-hydroxylase, mitochondrial (CYP27A1); EC 1.14.13.15
10. 3 Oxygen + 3 NADPH + 27-Deoxy-5b-cyprinol => 4 Water + 3 NADP + 3a,7a,12a-Trihydroxy-5b-cholestan-26-al; catalysed by Sterol 26-hydroxylase, mitochondrial (CYP27A1); EC 1.14.13.15
11. 3a,7a,12a-Trihydroxy-5b-cholestan-26-al => 3α,7α,12α-Trihydroxy-5β-cholestanoic acid; catalysed by Sterol 26-hydroxylase, mitochondrial (CYP27A1); EC 1.14.13.15
12. Coenzyme A + 3α,7α,12α-Trihydroxy-5β-cholestanoic acid + Adenosine triphosphate => Adenosine diphosphate + 3a,7a,12a-Trihydroxy-5b-24-oxocholestanoyl-CoA + Pyrophosphate; catalysed by Bile acyl-CoA synthetase (SLC27A5); EC 6.2.1.7
13. 3a,7a,12a-Trihydroxy-5b-24-oxocholestanoyl-CoA => 3a,7a,12a-Trihydroxy-5b-24-oxocholestanoyl-CoA (the change is not specified); catalysed by Alpha-methylacyl-CoA racemase (AMACR); EC 5.1.99.4; in Peroxisome
14. 3a,7a,12a-Trihydroxy-5b-24-oxocholestanoyl-CoA + Acceptor + Water => Reduced acceptor + 3a,7a,12a-Trihydroxy-5b-cholest-24-enoyl-CoA; catalysed by Peroxisomal acyl-coenzyme A oxidase 2 (ACOX2); EC 1.17.99.3; in Peroxisome
15. Water + 3a,7a,12a-Trihydroxy-5b-cholest-24-enoyl-CoA => 3a,7a,12a,24-Tetrahydroxy-5b-cholestanoyl-CoA; catalysed by Peroxisomal multifunctional enzyme type 2 (HSD17B4); in Peroxisome
16. NAD + 3a,7a,12a,24-Tetrahydroxy-5b-cholestanoyl-CoA => 3a,7a,12a-Trihydroxy-5b-24-oxocholestanoyl-CoA + NADH; catalysed by Peroxisomal multifunctional enzyme type 2 (HSD17B4); in Peroxisome
17. 3a,7a,12a-Trihydroxy-5b-24-oxocholestanoyl-CoA + Coenzyme A => Propionyl-CoA + Choloyl-CoA; catalysed by Non-specific lipid-transfer protein (SCP2); EC 2.3.1.176; in Peroxisome
18. Choloyl-CoA + Glycine => Coenzyme A + Glycocholic acid; catalysed by Bile acid-CoA:amino acid N-acyltransferase (BAAT)
19. Taurine + Choloyl-CoA => Taurocholic acid + Coenzyme A; catalysed by Bile acid-CoA:amino acid N-acyltransferase (BAAT); in Cytoplasm
20. 27-Deoxy-5b-cyprinol => 5b-Cyprinol sulfate
21. 3 Oxygen + Cholesterol + 3 NADPH => 4 Water + 3 NADP + 27-Hydroxycholesterol; catalysed by 25-hydroxycholesterol 7-alpha-hydroxylase (CYP7B1); EC 1.14.13.100
22. Oxygen + NADPH + 27-Hydroxycholesterol => Water + NADP + 7-a,27-Dihydroxycholesterol; catalysed by 25-hydroxycholesterol 7-alpha-hydroxylase (CYP7B1); EC 1.14.13.100
23. 7-a,27-Dihydroxycholesterol + NADP => 7 α,26-Dihydroxy-4-cholesten-3-one + NADPH; catalysed by 3 beta-hydroxysteroid dehydrogenase type 7 (HSD3B7); in Endoplasmic Reticulum
24. Oxygen + NADPH + 27-Hydroxycholesterol => Water + NADP + 7-a,27-Dihydroxycholesterol; catalysed by Cholesterol 7-alpha-monooxygenase (CYP7A1); EC 1.14.13.17
25. 3 Oxygen + 3 NADPH + 27-Hydroxycholesterol => 4 Water + 3 NADP + 3 β-Hydroxy-5-cholestenoate; catalysed by Sterol 26-hydroxylase, mitochondrial (CYP27A1); EC 1.14.13.15
26. Oxygen + 3 β-Hydroxy-5-cholestenoate + NADPH => Water + 3β,7α-Dihydroxy-5-cholestenoate + NADP; catalysed by 25-hydroxycholesterol 7-alpha-hydroxylase (CYP7B1); EC 1.14.13.100
27. 3β,7α-Dihydroxy-5-cholestenoate + NAD => NADH + 7α-Hydroxy-3-oxo-4-cholestenoate; catalysed by 3 beta-hydroxysteroid dehydrogenase type 7 (HSD3B7)
28. Oxygen + Cholesterol + AH2 => Water + 25-Hydroxycholesterol + A; catalysed by Cholesterol 25-hydroxylase (CH25H); EC 1.14.99.38; in Endoplasmic Reticulum
29. Oxygen + NADPH + 25-Hydroxycholesterol => Water + NADP + 7-a,25-Dihydroxycholesterol; catalysed by 25-hydroxycholesterol 7-alpha-hydroxylase (CYP7B1); EC 1.14.13.100
30. Oxygen + Cholesterol + NADPH => Water + 24-Hydroxycholesterol + NADP; catalysed by Cholesterol 24-hydroxylase (CYP46A1); EC 1.14.13.98
31. 24-Hydroxycholesterol + Oxygen + NADPH => Water + NADP + (24R)-Cholest-5-ene-3-β,7-α,24-triol; catalysed by 24-hydroxycholesterol 7-alpha-hydroxylase (CYP39A1); EC 1.14.13.99
32. 7a-Hydroxy-5b-cholestan-3-one + NAD => 3a,7a-Dihydroxy-5b-cholestane + NADP; catalysed by Aldo-keto reductase family 1 member C4 (AKR1C4); in Cytosol
33. 3 Oxygen + 3 NADPH + 3a,7a-Dihydroxy-5b-cholestane => 3 Water + 3 NADP + 3 α,7 α,26-Trihydroxy-5β-cholestane; catalysed by Sterol 26-hydroxylase, mitochondrial (CYP27A1); EC 1.14.13.15
34. 3 α,7 α,26-Trihydroxy-5β-cholestane => 3a,7a-Dihydroxy-5b-cholestan-26-al; catalysed by Sterol 26-hydroxylase, mitochondrial (CYP27A1); EC 1.14.13.15
35. 3a,7a-Dihydroxy-5b-cholestan-26-al => 3α,7α-Dihydroxycoprostanic acid; catalysed by Sterol 26-hydroxylase, mitochondrial (CYP27A1); EC 1.14.13.15
36. Coenzyme A + 3α,7α-Dihydroxycoprostanic acid + Adenosine triphosphate => 3'-AMP + 3a,7a-Dihydroxy-5b-cholestanoyl-CoA + Pyrophosphate; catalysed by Bile acyl-CoA synthetase (SLC27A5); EC 6.2.1.7
37. 3a,7a-Dihydroxy-5b-cholestanoyl-CoA => 3a,7a-Dihydroxy-5b-cholestanoyl-CoA (the change is not specified); catalysed by Alpha-methylacyl-CoA racemase (AMACR); EC 5.1.99.4; in Peroxisome
38. 3a,7a-Dihydroxy-5b-cholestanoyl-CoA + Water => 3a,7a-Dihydroxy-5b-cholest-24-enoyl-CoA; catalysed by Peroxisomal acyl-coenzyme A oxidase 2 (ACOX2); EC 1.17.99.3; in Peroxisome
39. Water + 3a,7a-Dihydroxy-5b-cholest-24-enoyl-CoA => 3 α,7 α,24-Trihydroxy-5β-cholestanoyl-CoA; catalysed by Peroxisomal multifunctional enzyme type 2 (HSD17B4); in Peroxisome
40. 3 α,7 α,24-Trihydroxy-5β-cholestanoyl-CoA => Chenodeoxycholoyl-CoA + Water; catalysed by Peroxisomal multifunctional enzyme type 2 (HSD17B4); in Peroxisome
41. Taurine + Chenodeoxycholoyl-CoA => Taurochenodesoxycholic acid; catalysed by Bile acid-CoA:amino acid N-acyltransferase (BAAT)
42. Glycine + Chenodeoxycholoyl-CoA => Chenodeoxycholic acid glycine conjugate + Glycocholic acid; catalysed by Bile acid-CoA:amino acid N-acyltransferase (BAAT)
43. Chenodeoxycholoyl-CoA + Coenzyme A => Chenodeoxycholoyl-CoA + Propionyl-CoA; catalysed by Non-specific lipid-transfer protein (SCP2); EC 2.3.1.176; in Peroxisome
44. 3'-AMP + Choloyl-CoA + Pyrophosphate => Coenzyme A + Cholic acid + Adenosine triphosphate; catalysed by Bile acyl-CoA synthetase (SLC27A5); EC 6.2.1.7
45. Cholic acid + Chenodeoxycholoyl-CoA + Adenosine triphosphate => 3'-AMP + Chenodeoxycholic acid + Pyrophosphate; catalysed by Bile acyl-CoA synthetase (SLC27A5); EC 6.2.1.7
46. 7a-Hydroxy-5b-cholestan-3-one + NADP => NADPH + 7a-Hydroxy-cholestene-3-one; catalysed by 3-oxo-5-beta-steroid 4-dehydrogenase (AKR1D1); EC 1.3.1.3

Linked pathways
Intestinal Microflora via Lithocholic acid glycine conjugate, Taurochenodesoxycholic acid, Lithocholyltaurine, Chenodeoxycholic acid glycine conjugate, Chenodeoxycholic acid, Lithocholic acid; Intestinal Microflora via Cholic acid, Glycocholic acid, Deoxycholic acid glycine conjugate, Taurocholic acid, Taurodeoxycholic acid, Deoxycholic acid; Steroid Biosynthesis (SMP0000023) via Cholesterol

References
PMID 10856919, PMID 29325602, PMID 8078928, PMID 23897684, PMID 10842086, PMID 16141072, PMID 15489334, PMID 21183079, PMID 9642112, PMID 9671728